Reaction: 3 malonyl-CoA + (E)-4-coumaroyl-CoA + 2 H(+) + H2O = 4-coumaroyltriacetate + 3 CO2 + 4 CoA
Mass and charge balanced.
Compounds:
- malonyl-CoA (MNXM1106093; chebi:57384), C24H33N7O19P3S, charge -5, SMILES CC(C)(COP(=O)([O-])OP(=O)([O-])OC[C@H]1O[C@@H](N2C=NC3=C2N=CN=C3N)[C@H](O)[C@@H]1OP(=O)([O-])[O-])[C@@H](O)C(=O)NCCC(=O)NCCSC(=O)CC(=O)[O-]
- (E)-4-coumaroyl-CoA (MNXM1363816; chebi:85008), C30H38N7O18P3S, charge -4, SMILES CC(C)(COP(=O)([O-])OP(=O)([O-])OC[C@H]1O[C@@H](N2C=NC3=C2N=CN=C3N)[C@H](O)[C@@H]1OP(=O)([O-])[O-])[C@@H](O)C(=O)NCCC(=O)NCCSC(=O)/C=C/C1=CC=C(O)C=C1
- H(+) (MNXM1; mnx:PROTON), H, charge 1, SMILES [H+]
- H2O (WATER; mnx:WATER), H2O, charge 0, SMILES [H]O[H]
- 4-coumaroyltriacetate (MNXM12563; metacycM:CPD-6954), C15H13O6, charge -1, SMILES O=C([O-])CC(=O)CC(=O)CC(=O)/C=C/C1=CC=C(O)C=C1
- CO2 (MNXM13; chebi:16526), CO2, charge 0, SMILES O=C=O
- CoA (MNXM727276; chebi:57287), C21H32N7O16P3S, charge -4, SMILES CC(C)(COP(=O)([O-])OP(=O)([O-])OC[C@H]1O[C@@H](N2C=NC3=C2N=CN=C3N)[C@H](O)[C@@H]1OP(=O)([O-])[O-])[C@@H](O)C(=O)NCCC(=O)NCCS

The same reaction in each source database:
- MetaCyc: 2 H+ + (E)-4-coumaroyl-CoA + H2O + 3 malonyl-CoA => 4 coenzyme A + 3 CO2 + 4-coumaroyltriacetate
- ModelSEED: H2O + 2 H+ + 3 Malonyl-CoA + 4-Coumaroyl-CoA = 4 CoA + 3 CO2 + p-coumaroyltriacetate

Names: RXN-7577.c
EC numbers: 2.3.1; 2.3.1.-
Source identifiers: MetaCyc RXN-7577, ModelSEED rxn24316
MetaNetX MNXR121960
